an [oxidized DsbD protein] (cpd49006) in ModelSEED biochemistry

formula C10H13N4O4R4S2, charge 1; SMILES *[NH2+][C@H]1CSSC[C@@H](C(*)=O)NC(=O)[C@H](*)NC(=O)[C@H](*)NC1=O

Synonyms: CycZ; DipZ; DsbD; DsbDoxidized; HtrI; thiol-disulfide exchange protein DsbDoxidized

MetaCyc an-oxidized-DsbD-protein

Formed in:
- a [reduced DsbD protein] [inside] + an [oxidized DsbG protein] [outside] <=> a [reduced DsbG protein] [outside] + an [oxidized DsbD protein] [inside] (rxn57337)
- an oxidized thioredoxin 1 [inside] + a [reduced DsbD protein] [outside] <=> a reduced thioredoxin 1 [inside] + an [oxidized DsbD protein] [outside] (rxn57341)
- a [reduced DsbD protein] [inside] + an [oxidized DsbC protein] [outside] <=> a [reduced DsbC protein] [outside] + an [oxidized DsbD protein] [inside] (rxn57342)
- Ox-Thioredoxin [inside] + a [reduced DsbD protein] [outside] <=> Red-Thioredoxin [inside] + an [oxidized DsbD protein] [outside] (rxn57347)
Consumed in:
- a CcmG protein with reduced cysteine residues [outside] + an [oxidized DsbD protein] [inside] <=> a CcmG protein with an internal disulfide bridge [outside] + a [reduced DsbD protein] [inside] (rxn57343)
- Protein-Dithiols [outside] + an [oxidized DsbD protein] [inside] <=> Protein-Disulfides [outside] + a [reduced DsbD protein] [inside] (rxn57348)
- a [protein disulfide isomerase] with reduced L-cysteine residues + an [oxidized DsbD protein] <=> a [protein disulfide isomerase] carrying a disulfide bond + a [reduced DsbD protein] (rxn57441)